Pathway figure: Canonical microRNA (miRNA) biogenesis pathway: miRNAs are initially transcribed as long, variable-length hairpin RNA substrates called primary miRNAs (pri-miRNAs) directly off the DNA template in the nucleus by RNA polymerase II (A)
Paper: MicroRNAs: History, Biogenesis, and Their Evolving Role in Animal Development and Disease. M. Bhaskaran, et al. Vet Pathol. ;51(4):759-774. PMC4013251, F1
Text mining of the figure suggests these Homo sapiens genes: DROSHA, DGCR8, AGO2
Text mining of the figure suggests these Mus musculus genes: Drosha, nt, Dgcr8, Ago2

Caption: Canonical microRNA (miRNA) biogenesis pathway: miRNAs are initially transcribed as long, variable-length hairpin RNA substrates called primary miRNAs (pri-miRNAs) directly off the DNA template in the nucleus by RNA polymerase II (A). In the nucleus, these pri-miRNAs are again processed by the Microprocessor, a large complex that includes the RNase type III enzyme called Drosha and the RNA binding protein DGCR8, into ~70- to 120-nucleotide-long premature (pre) hairpin precursor forms called pre-miRNAs (A). The pre-miRNAs are then exported to the cytoplasm by exportin 5 (B), where the loop region of the pre-miRNA is cleaved by the RNAse type III enzyme called Dicer into ~18- to 23-nucleotide-long mature miRNAs (C). A cellular protein called transactivation response RNA binding protein (TRBP) (D) facilitates the entry of the Dicer-miRNA complex into the RNA-induced silencing complex (RISC) that contains Argonaute 2 (Ago2), protein kinase RNA activator (PACT), trinucleotide repeat-containing gene 6A (TNRC6A), and other RNA binding proteins (E). After incorporation of the mature miRNAs into the RNA-induced silencing complex (RISC), the “passenger” strand is degraded, and the “guide” strand is guided to the 3′ UTR of the target messenger RNA (mRNA) to either degrade (in case of perfect base complementarity) or bring about translational inhibition (in case of multiple sequence mismatches between the target mRNA and the miRNA) (F). Mounting evidence suggests that transcripts bound by miRNA-incorporated Ago2 are channeled into structures called P-bodies, resulting in translational repression (G). (Loosely adapted and redrawn from Yeung et al.)
